Pathway: pyrroloquinoline quinone biosynthesis
Organism: Acinetobacter calcoaceticus

Class: Cofactor biosynthesis

Member: Coenzyme PQQ synthesis protein A, gene pqqA, UniProt P27532
  Function: Required for coenzyme pyrroloquinoline quinone (PQQ) biosynthesis. PQQ is probably formed by cross-linking a specific glutamate to a specific tyrosine residue and excising these residues from the peptide (By similarity).
Member: Coenzyme PQQ synthesis protein B, gene pqqB, UniProt P07779
  Function: May be involved in the transport of PQQ or its precursor to the periplasm, in association with PQQ biosynthesis, but is not absolutely required for this synthesis.
Member: Pyrroloquinoline-quinone synthase, gene pqqC, UniProt P07780, EC 1.3.3.11
  6-(2-amino-2-carboxyethyl)-7,8-dioxo-1,2,3,4,7,8-hexahydroquinoline-2,4-dicarboxylate + 3 O2 = pyrroloquinoline quinone + 2 H2O2 + 2 H2O + H(+) [RHEA:10692]
  Function: Ring cyclization and eight-electron oxidation of 3a-(2-amino-2-carboxyethyl)-4,5-dioxo-4,5,6,7,8,9-hexahydroquinoline-7,9-dicarboxylic-acid to PQQ.
Member: PqqA binding protein, gene pqqD, UniProt P07781
  Function: Functions as a PqqA binding protein and presents PqqA to PqqE, in the pyrroloquinoline quinone (PQQ) biosynthetic pathway.
Member: PqqA peptide cyclase, gene pqqE, UniProt P07782, EC 1.21.98.4
  [PQQ precursor protein] + S-adenosyl-L-methionine = E-Y cross-linked-[PQQ precursor protein] + 5'-deoxyadenosine + L-methionine + H(+) [RHEA:56836]
  Cofactors: [4Fe-4S] cluster
